Reaction: D-glucose + sphing-4-enine = beta-D-glucosyl-(1<->1)-sphing-4-enine + H2O
Mass and charge balanced.
Compounds:
- D-glucose (MNXM1364061; chebi:4167), C6H12O6, charge 0, SMILES OC[C@H]1OC(O)[C@H](O)[C@@H](O)[C@@H]1O
- sphing-4-enine (MNXM1364421; chebi:57756), C18H38NO2, charge 1, SMILES CCCCCCCCCCCCC/C=C/[C@@H](O)[C@@H]([NH3+])CO
- beta-D-glucosyl-(1<->1)-sphing-4-enine (MNXM737690; chebi:83992), C24H48NO7, charge 1, SMILES CCCCCCCCCCCCC/C=C/[C@@H](O)[C@@H]([NH3+])CO[C@@H]1O[C@H](CO)[C@@H](O)[C@H](O)[C@H]1O
- H2O (WATER; mnx:WATER), H2O, charge 0, SMILES [H]O[H]

The same reaction in each source database:
- KEGG: D-Glucosylsphingosine + H2O <=> D-Glucose + Sphingosine
- Rhea: beta-D-glucosyl-(1<->1)-sphing-4-enine + H2O = sphing-4-enine + D-glucose

Names: D-glucosylsphingosine glucohydrolase; glucosylceramidase
EC numbers: 3.2.1.45 (glucosylceramidase)
Source identifiers: KEGG R13178, Rhea 59288
MetaNetX MNXR171285
